Reaction: H2O + 4-Methylumbelliferyl-beta-D-N,N',N''-triacetylchitotrioside <-> 4-Methylumbelliferone + N,N',N''-Triacetylchitotriose (SABIO-RK)

Aspergillus fumigatus: chitinase (EC 3.2.1.14), chiA1 (Q873Y0). Source: Natural product-guided discovery of a fungal chitinase inhibitor (PMID 21168763).
  H2O + 4-Methylumbelliferyl-beta-D-N,N',N''-triacetylchitotrioside => N,N',N''-Triacetylchitotriose + 4-Methylumbelliferone; rate law Michaelis-Menten; recombinant; pH 5.5, 37 °C; concentration(unknown compound) 2e-07 M, kcat 3 s^-1, Km(4-Methylumbelliferyl-beta-D-N,N',N''-triacetylchitotrioside) 0.0003 ± 2.7e-05 M, concentration(4-Methylumbelliferyl-beta-D-N,N',N''-triacetylchitotrioside) 5e-05 to 0.0008 M
  4-Methylumbelliferyl-beta-D-N,N',N''-triacetylchitotrioside + H2O => N,N',N''-Triacetylchitotriose + 4-Methylumbelliferone; inhibited by Allosamidine
  4-Methylumbelliferyl-beta-D-N,N',N''-triacetylchitotrioside + H2O => 4-Methylumbelliferone + N,N',N''-Triacetylchitotriose; inhibited by 1-Methyl-3-(N-Methylcarbamimidoyl)urea
  4-Methylumbelliferyl-beta-D-N,N',N''-triacetylchitotrioside + H2O => N,N',N''-Triacetylchitotriose + 4-Methylumbelliferone; inhibited by 1-(N'-Ethylcarbamimidoyl)-3-methylurea
  4-Methylumbelliferyl-beta-D-N,N',N''-triacetylchitotrioside + H2O => N,N',N''-Triacetylchitotriose + 4-Methylumbelliferone; inhibited by 1-Methyl-3-(N'-propylcarbamimidoyl)urea
  H2O + 4-Methylumbelliferyl-beta-D-N,N',N''-triacetylchitotrioside => N,N',N''-Triacetylchitotriose + 4-Methylumbelliferone; inhibited by 1-(N'-Butylcarbamimidoyl)-3-methylurea
  H2O + 4-Methylumbelliferyl-beta-D-N,N',N''-triacetylchitotrioside => 4-Methylumbelliferone + N,N',N''-Triacetylchitotriose; inhibited by 1-(N'-Cyclohexylcarbamimidoyl)-3-methylurea
  H2O + 4-Methylumbelliferyl-beta-D-N,N',N''-triacetylchitotrioside => N,N',N''-Triacetylchitotriose + 4-Methylumbelliferone; inhibited by 1-Methyl-3-(N-phenylcarbamimidoyl)urea
  H2O + 4-Methylumbelliferyl-beta-D-N,N',N''-triacetylchitotrioside => 4-Methylumbelliferone + N,N',N''-Triacetylchitotriose; inhibited by 1-(N'-Benzylcarbamimidoyl)-3-methylurea